2-methylbutanoate + ATP + CoA = 2-methylbutanoyl-CoA + AMP + diphosphate
Rhea reaction RHEA:46180

Left side:
- 2-methylbutanoate [2-methylbutyrate]: CHEBI:48946; formula C5H9O2, charge -1; SMILES CCC(C)C(=O)[O-]
- ATP [ATP(4−)]: CHEBI:30616; formula C10H12N5O13P3, charge -4; SMILES Nc1ncnc2c1ncn2[C@@H]1O[C@H](COP(=O)([O-])OP(=O)([O-])OP(=O)([O-])[O-])[C@@H](O)[C@H]1O
- CoA [coenzyme A(4−)]: CHEBI:57287; formula C21H32N7O16P3S, charge -4; SMILES CC(C)(COP(=O)([O-])OP(=O)([O-])OC[C@H]1O[C@@H](n2cnc3c(N)ncnc32)[C@H](O)[C@@H]1OP(=O)([O-])[O-])[C@@H](O)C(=O)NCCC(=O)NCCS
Right side:
- 2-methylbutanoyl-CoA [2-methylbutanoyl-CoA(4−)]: CHEBI:57336; formula C26H40N7O17P3S, charge -4; SMILES CCC(C)C(=O)SCCNC(=O)CCNC(=O)[C@H](O)C(C)(C)COP(=O)([O-])OP(=O)([O-])OC[C@H]1O[C@@H](n2cnc3c(N)ncnc32)[C@H](O)[C@@H]1OP(=O)([O-])[O-]
- AMP [adenosine 5'-monophosphate(2−)]: CHEBI:456215; formula C10H12N5O7P, charge -2; SMILES Nc1ncnc2c1ncn2[C@@H]1O[C@H](COP(=O)([O-])[O-])[C@@H](O)[C@H]1O
- diphosphate [diphosphate(3−)]: CHEBI:33019; formula HO7P2, charge -3; SMILES O=P([O-])([O-])OP(=O)([O-])O
Reaction SMILES (left to right): CCC(C)C(=O)[O-].NC1=NC=NC2=C1N=CN2[C@@H]1O[C@H](COP(=O)([O-])OP(=O)([O-])OP(=O)([O-])[O-])[C@@H](O)[C@H]1O.CC(C)(COP(=O)([O-])OP(=O)([O-])OC[C@H]1O[C@@H](N2C=NC3=C2N=CN=C3N)[C@H](O)[C@@H]1OP(=O)([O-])[O-])[C@@H](O)C(=O)NCCC(=O)NCCS>>CCC(C)C(=O)SCCNC(=O)CCNC(=O)[C@H](O)C(C)(C)COP(=O)([O-])OP(=O)([O-])OC[C@H]1O[C@@H](N2C=NC3=C2N=CN=C3N)[C@H](O)[C@@H]1OP(=O)([O-])[O-].NC1=NC=NC2=C1N=CN2[C@@H]1O[C@H](COP(=O)([O-])[O-])[C@@H](O)[C@H]1O.O=P([O-])([O-])OP(=O)([O-])O
Status: approved, chemically balanced.
Gene Ontology function: GO:0043759 2-methylbutanoate-CoA ligase activity
Specific form of: a short-chain fatty acid + ATP + CoA = a short-chain fatty acyl-CoA + AMP + diphosphate (RHEA:52860)

Enzymes curated in Swiss-Prot (6 proteins, 5 organisms):
- Humulus lupulus (European hop): CCL4, 2-methylpropanoate--CoA ligase CCL4 (M4IQQ5; physiological direction left-to-right; experimental; PMID:23300257); CCL3, Acetate--CoA ligase CCL3 (M4IS88; physiological direction left-to-right; experimental; PMID:23300257)
- Mus musculus (Mouse): Acsm3, Acyl-coenzyme A synthetase ACSM3, mitochondrial (Q3UNX5; physiological direction left-to-right; experimental; PMID:11470804)
- Homo sapiens (Human): ACSM3, Acyl-coenzyme A synthetase ACSM3, mitochondrial (Q53FZ2; physiological direction left-to-right; by similarity)
- Pongo abelii (Sumatran orangutan) (Pongo pygmaeus abelii): ACSM3, Acyl-coenzyme A synthetase ACSM3, mitochondrial (Q5REV5; physiological direction left-to-right; by similarity)
- Rattus norvegicus (Rat): Acsm3, Acyl-coenzyme A synthetase ACSM3, mitochondrial (Q6SKG1; physiological direction left-to-right; by similarity)

Literature: PMID:23300257, PMID:11470804
